Caption: Possible mechanism of nicotine-induced facilitation of MF-GrC LTP. (A) Composition of cerebellar cortical microcirculation and the recording diagram of MF-GrC synaptic transmission evoked by facial stimulation. The inhibitory inputs of GoC were blocked by picrotoxin. (B) 20 Hz facial stimulation induced MF-GrC LTP via the NMDA receptor/NO cascade signaling pathway. Insert, representative traces showing the evoked MF-GrC synaptic transmission before (pre) and after (post) delivery of 20 Hz stimulation. (C) Activation of α4β2 nAChR enhanced Ca2+ influx and facilitated NO generation in GrC resulting in an enhancement of MF-GrC LTP expression. Insert, representative traces showing the evoked MF-GrC synaptic transmission before (pre) and after (post) delivery of 20 Hz stimulation. PC, Purkinje cell; CF, climbing fiber; MF-mossy fiber; GoC, Golgi cell; GrC, granule cell; R, recording electrode; NOS, nitric oxide synthase; NO, nitric oxide; LTP, long-term potentiation.
Paper: Nicotine Facilitates Facial Stimulation-Evoked Mossy Fiber-Granule Cell Long-Term Potentiation in vivo in Mice. Li-Xin Cao, et al. Front Cell Neurosci. 2022;16:905724. PMC9289189, F6
Pathway figure: Nicotine Facilitates Facial Stimulation-Evoked Mossy Fiber-Granule Cell Long-Term Potentiation in vivo in Mice
